Organism: Mus musculus

Receptors in cell-cell communication lists:
- Acvr2b (Activin receptor type-2B): listed by Baccin 2020, Cain 2020, CellTalkDB, ConnectomeDB2025, Ding 2016, NicheNet v1, OmniPath ligrecextra, Skelly 2018, Yuzwa 2016; inferred from the human pair; stimulation; Cytokine; secreted ligand; curators' verdict: not expressed; PMID 22710174, 25180271, 12651901
- Acvr1 (Activin receptor type-1): listed by Baccin 2020, Cain 2020, Ding 2016, LIANA mouse consensus, NicheNet v1, OmniPath ligrecextra, Skelly 2018, Yuzwa 2016; stimulation; Cytokine; secreted ligand; curators' verdict: not expressed; PMID 12651901
- Acvr2a (Activin receptor type-2A): listed by Baccin 2020, Cain 2020, CellTalkDB, ConnectomeDB2025, NicheNet v1, OmniPath ligrecextra, Skelly 2018, Yuzwa 2016; inferred from the human pair; stimulation; Cytokine; secreted ligand; curators' verdict: not expressed; PMID 22710174, 25180271, 12651901
- Acvr1b (Activin receptor type-1B): listed by Baccin 2020, Cain 2020, Ding 2016, NicheNet v1, OmniPath ligrecextra, Skelly 2018, Yuzwa 2016; stimulation; Cytokine; secreted ligand; curators' verdict: not expressed; PMID 12651901
- Acvr1b+Acvr2a: listed by CellChatDB v2, LIANA mouse consensus; ACTIVIN signalling; secreted signaling; KEGG: mmu04350
- Acvr1b+Acvr2b: listed by CellChatDB v2, LIANA mouse consensus; ACTIVIN signalling; secreted signaling; KEGG: mmu04350
- Acvr1c+Acvr2a: listed by CellChatDB v2, LIANA mouse consensus; ACTIVIN signalling; secreted signaling; KEGG: mmu04350
- Acvr1c+Acvr2b: listed by CellChatDB v2, LIANA mouse consensus; ACTIVIN signalling; secreted signaling; KEGG: mmu04350
- Acvr1c (Activin receptor type-1C): listed by ConnectomeDB2025; inferred from the human pair; PMID 35736809, 39283655
- Gdf1 (Embryonic growth/differentiation factor 1): listed by OmniPath ligrecextra; inhibition
- Gdf3 (Growth/differentiation factor 3): listed by OmniPath ligrecextra; inhibition
- Nodal (Nodal): listed by OmniPath ligrecextra; inhibition
- Q91YU7: listed by OmniPath ligrecextra; inhibition
- Tgfb1 (Transforming growth factor beta-1 proprotein): listed by OmniPath ligrecextra; inhibition
- Tgfb2 (Transforming growth factor beta-2 proprotein): listed by OmniPath ligrecextra; inhibition

Ligand: Inhbc
Protein name: Inhibin beta C chain